A KEGG ortholog group

[Pathways]
- Type I polyketide structures (map01052)

Name of this ortholog: myxalamid-type polyketide synthase MxaD
KEGG ortholog K15642
Symbol: mxaD
